EC 4.5.1.5: S-carboxymethylcysteine synthase

Class: Lyases (EC 4.-.-.-) > Carbon-halide lyases (EC 4.5.-.-) > Carbon-halide lyases (EC 4.5.1.-)
Reaction catalysed:
- thioglycolate + 3-chloro-L-alanine = S-carboxymethyl-L-cysteine + chloride + H(+)
Rhea reactions: 3-chloro-L-alanine + thioglycolate = S-carboxymethyl-L-cysteine + chloride + H(+) (RHEA:22868)
Cofactors recorded on its proteins: pyridoxal 5'-phosphate (1)
Pathways recorded on its proteins:
- Amino-acid biosynthesis; L-cysteine biosynthesis; L-cysteine from L-serine (1)

Swiss-Prot proteins (1 in 1 organisms):
- Escherichia coli (strain K12): cysK (P0ABK5)
